EC 1.16.3.1: ferroxidase (BRENDA) (part 3 of 6)
Reaction: 4 Fe(II) + 4 H+ + O2 = 4 Fe(III) + 2 H2O
Crystal structure in Saccharomyces cerevisiae: residues D283, E185, D409 provide a Fe(II) binding site that favors ferric ion thus reducing the reduction potential of the bound Fe(II). Residues E185 and D409 form part of the electron-transfer pathway from the bound Fe(II) to the proteins type I Cu(II) [Stoj 2006]
Cloning in Saccharomyces cerevisiae: FET3 gene cloned, strain M2 carrying plasmid pDY148 used as expression system, recombinant soluble Fet3p produced in yeast [Hassett 1998]; expression of FLAG-tagged wild-type and mutants N113A and N194A [Ziegler 2010]
Purification in Saccharomyces cerevisiae: recombinant soluble Fet3p [Hassett 1998]; recombinant FLAG-tagged wild-type and mutants N113A and N194A, treatment with EndoH glycosidase [Ziegler 2010]
Names used in Saccharomyces cerevisiae: FET3 gene product [De Silva 1997]; fet3p [De Silva 1997, Hassett 1998, Ziegler 2010, Stoj 2003]; Fet3 [Hellman 2002]; multicopper oxidase [Wang 2003]; multicopper ferroxidase [Ziegler 2010]

Protein in Rattus norvegicus: rat; Sprague-Dawley [Topham 1975]; rat [Frieden 1976, Calabrese 1981, Disilvestro 1985, Sato 1990]; studied in [Li 2008, Gray 2009, Ranganathan 2012]; Cp (P13635) [Kostevich 2016]
Natural substrates and products in Rattus norvegicus: Fe2+ + H+ + O2 -> Fe3+ + H2O [Topham 1975, Frieden 1976, Calabrese 1981, Disilvestro 1985, Sato 1990]; 4 Fe(II) + 4 H+ + O2 -> 4 Fe(III) + 2 H2O [Kostevich 2016]; both in vitro and in vivo ceruloplasmin is able to form the specific complex with lactoferrin, the cationic transferrin of exocrine secretions and secretory granules of neutrophils [Kostevich 2016]
Substrates and products in Rattus norvegicus: apotransferrin + Fe2+ -> holotransferrin + ? [Gray 2009]; Fe2+ + H+ + O2 -> Fe3+ + H2O [Gray 2009]; 4 Fe(II) + 4 H+ + O2 -> 4 Fe(III) + 2 H2O [Ranganathan 2012]
Metals and ions in Rattus norvegicus: Iron (decrease of ceruloplasmin expression in cerebral ischemia correlates negatively with iron concentration) [Li 2008]; Cu2+ (dependent on) [Kostevich 2016]
Activators (+) in Rattus norvegicus: lactoferrin (enhances the ferroxidase activity of ceruloplasmin) [Kostevich 2016]
Inhibitors (-) in Rattus norvegicus: Sodium azide (1-2.5 mM sodium azide reduces ferroxidase activity markedly) [Gray 2009]; SDS (enzymatic activity inhibited with 1% SDS) [Ranganathan 2012]; Ag+ (in ceruloplasmin, purified from sera of Ag-rats, two copper ions are substituted with two silver ions) [Kostevich 2016]; NaN3 (efficient inhibition) [Kostevich 2016]
Function in Rattus norvegicus: malfunction (cytosolic FOX activity increases 30% in iron-deficient rats (compared with controls) but is unchanged in copper-deficient rats) [Ranganathan 2012]; malfunction (strongly pronounced argyrosis caused by adding AgCl to the feed of laboratory rats efficiently mimics the deficiency of ceruloplasmin ferroxidase activity. The deficiency of ceruloplasmin ferroxidase activity in Ag-fed rats affects the iron content in serum, though does not prevent the recovery of hemoglobin level accompanied by exhaustion of iron caches in liver and spleen. When apolactoferrin (apo-LF) is administered to Ag-rats suffering from either post-hemorrhagic or hemolytic anemia, both hemoglobin and serum iron are restored more rapidly than in the control animals. Saturation of apo-LF with iron, provided by active ceruloplasmin, can strongly affect its protective capacity. Phenotype, overview) [Kostevich 2016]
Expression in Rattus norvegicus: up-regulated (HIF-1a and its homologue HIF-2a enhance the transcription of ceruloplasmin) [Kostevich 2016]
Localisation in Rattus norvegicus: cytosol [Ranganathan 2012]
Source tissue in Rattus norvegicus: serum [Topham 1975, Frieden 1976, Calabrese 1981, Disilvestro 1985, Sato 1990]; liver [Frieden 1976, Sato 1990]; plasma [Frieden 1976, Calabrese 1981]; astrocyte (of cortex) [Li 2008]; cerebral cortex [Li 2008]; choroid plexus (epithelial cells) [Li 2008]; ependymocyte [Li 2008]; epithelial cell (vascular epithelial cell) [Li 2008]; hippocampus [Li 2008]; ceruloplasmin protein is not detected in pyramidal cells and granulosa cells of cortex and hippocampus [Li 2008]; blood plasma [Gray 2009]; enterocyte [Ranganathan 2012]; blood serum [Kostevich 2016]
Molecular weight in Rattus norvegicus: 124000 Da [Frieden 1976, Calabrese 1981, Disilvestro 1985]; 130000 Da [Calabrese 1981]
pH optimum in Rattus norvegicus: 5 (assay at) [Ranganathan 2012]; 5.5 (assay at) [Kostevich 2016]
Temperature optimum in Rattus norvegicus: 20 °C (assay at) [Ranganathan 2012]; 37 °C (assay at) [Kostevich 2016]
Thermal stability in Rattus norvegicus: 78 °C (enzymatic activity is abolished at 78°C) [Ranganathan 2012]
Crystal structure in Rattus norvegicus: purified recombinant E57A/E136A/D140A mutant ferritin, X-ray diffraction structure determination and analysis [Kostevich 2016]
Purification in Rattus norvegicus: blood plasma ceruloplasmin was purified by DEAE-Sepharose chromatography [Gray 2009]; native enzyme from rat blood serum of untreated and Ag-treated animals by ion exchange chromatography and neomycin affinity chromatography [Kostevich 2016]
Application in Rattus norvegicus: medicine (after induction of cerebral ischemia by ligating bilateral common carotid arteries, the expression of ceruloplasmin mRNA in the cortex and hippocampus decreases, and the longer the animals experience ischemia, the lower the expression. Iron concentration correlates negatively with ceruloplasmin expression) [Li 2008]
Names used in Rattus norvegicus: ferroxidase [Gray 2009]; cyto-FOX [Ranganathan 2012]; cytosolic FOX [Ranganathan 2012]; ceruloplasmin [Kostevich 2016]

Protein in Bos taurus: bovine [Calabrese 1981, Dooley 1981, Hilewicz-Grabska 1988]; studied in [Topham 1986, Lovstad 2006]; cow [Hassett 1998]
Natural substrates and products in Bos taurus: Fe2+ + H+ + O2 -> Fe3+ + H2O [Calabrese 1981, Dooley 1981, Topham 1986, Hilewicz-Grabska 1988, Hassett 1998]
Substrates and products in Bos taurus: possesses superoxide dismutase activity [Hilewicz-Grabska 1988]; NADH + O2 -> NAD+ + H2O [Lovstad 2006]
Metals and ions in Bos taurus: Cu2+ [Calabrese 1981, Dooley 1981, Hilewicz-Grabska 1988, Hassett 1998]
Activators (+) in Bos taurus: chlorpromazine (formation of a complex with ceroluplasmin and stimulation. Good correlation of stability of enzyme-drug complex and electron donor ability of the drug molecule) [Lovstad 2006]; levopromazine (formation of a complex with ceroluplasmin and stimulation. Good correlation of stability of enzyme-drug complex and electron donor ability of the drug molecule) [Lovstad 2006]; promazine (formation of a complex with ceroluplasmin and stimulation. Good correlation of stability of enzyme-drug complex and electron donor ability of the drug molecule) [Lovstad 2006]; triflupromazine (formation of a complex with ceroluplasmin and stimulation. Good correlation of stability of enzyme-drug complex and electron donor ability of the drug molecule) [Lovstad 2006]
Inhibitors (-) in Bos taurus: catalase (catalase in the assay system results in little inhibition of the ferroxidase activity of xanthine oxidoreductase) [Topham 1986]; Superoxide dismutase (superoxide dismutase in the assay system results in little inhibition of the ferroxidase activity of xanthine oxidoreductase) [Topham 1986]
KM in Bos taurus: 0.046 mM for Fe2+ (xanthine oxidoreductase with ferroxidase activity) [Topham 1986]; 0.05 mM for O2 (xanthine oxidoreductase with ferroxidase activity) [Topham 1986]; 0.14 mM for NADH (pH 6.0, 30°C, presence of triflupromazine) [Lovstad 2006]; 0.21 mM for NADH (pH 6.0, 30°C, presence of levomepromazine) [Lovstad 2006]; 0.22 mM for NADH (pH 6.0, 30°C, presence of chlorpromazine) [Lovstad 2006]; 0.23 mM for NADH (pH 6.0, 30°C, presence of promazine) [Lovstad 2006]
Source tissue in Bos taurus: blood [Dooley 1981, Hilewicz-Grabska 1988]; milk [Topham 1986]; blood (venous blood 8) [Hassett 1998]
Subunits in Bos taurus: monomer [Calabrese 1981, Dooley 1981, Hilewicz-Grabska 1988]; tetramer (1 * 50000 + 1 * 90000 + 1 * 50000, SDS-PAGE) [Calabrese 1981]
Molecular weight in Bos taurus: 50000 Da (1 * 50000 + 1 * 90000 + 1 * 50000, SDS-PAGE) [Calabrese 1981]; 90000 Da (1 * 50000 + 1 * 90000 + 1 * 50000, SDS-PAGE) [Calabrese 1981]; 123000 Da (sedimentation-velocity) [Calabrese 1981]; 125000 Da (amino acid composition) [Calabrese 1981]
pH optimum in Bos taurus: 7.4 (xanthine oxidoreductase with ferroxidase activity) [Topham 1986]
Stability in Bos taurus: unstable [Calabrese 1981]
Storage in Bos taurus: -196°C, kept in liquid nitrogen exhibits only minor modifications [Calabrese 1981]; -20°C, storage induced heterogeneity and decrease of the oxidase activity [Calabrese 1981]
Names used in Bos taurus: xanthine oxidoreductase [Topham 1986]

Protein in Lithobates catesbeianus: studied in [Schwartz 2008, Bernacchioni 2016, Ruvinsky 2014]; P07798 [Bertini 2012]
Natural substrates and products in Lithobates catesbeianus: 4 Fe(II) + 4 H+ + O2 -> 4 Fe(III) + 2 H2O [Bernacchioni 2016, Ruvinsky 2014]
Substrates and products in Lithobates catesbeianus: 4 Fe(II) + 4 H+ + O2 -> 4 Fe(III) + 2 H2O (two Fe2+ ions occupy sites Fe1 and Fe2 in the ferroxidase cavity, structure overview) [Bernacchioni 2016]; formation of the diferric-peroxo (DFP) intermediate and of the ferric-oxo products of the ferroxidase reactions [Bernacchioni 2016]
Metals and ions in Lithobates catesbeianus: Fe(II) (the active site within each subunit consists of two inequivalent fivecoordinate ferrous centers that are weakly antiferromagnetically coupled, consistent with a my-1,3 carboxylate bridge. The active site ligand set is unusual and likely includes a terminal water bound to each Fe(II) center. The Fe(II) ions bind to the active sites in a concerted manner, and cooperativity among the sites in each subunit is observed) [Schwartz 2008]; Cu2+ (required) [Bernacchioni 2016]
KM in Lithobates catesbeianus: stopped-flow kinetics and single-turnover oxidoreductase kinetics, measuring diferric-peroxo intermediate and Fe3+ [Bernacchioni 2016]; network-weaving algorithm that passes threads of an allosteric network through highly correlated residues using hierarchical clustering, the residue-residue correlations are calculated, modeling, overview. The ferritin structures evolved in a way to limit the influence of functionally unrelated events in the cytoplasm on the allosteric network to maintain stability of the translocation mechanisms, allosteric mechanisms observed among homologous proteins, overview [Ruvinsky 2014]
Function in Lithobates catesbeianus: residue Asp140 and previously identified residues Glu57 andGlu136 are essential residues to promote the iron oxidation at the ferroxidase site, but the presence of these three carboxylate moieties in close proximity to the catalytic centers is not essential to achieve binding of the Fe2+ substrate to the diferric ferroxidase sites with the same coordination geometries as in the wild-type cages [Bernacchioni 2016]; physiological function (ferritins are iron-storage nanocage proteins that catalyze the oxidation of Fe2+ to Fe3+ at ferroxidase sites. Ferroxidase activity in eukaryotic ferritin is controlled by accessory-iron-binding sites in the catalytic cavity, a ferroxidase-active cage, overview) [Bernacchioni 2016]; evolution (the ferritin (Ftn) and bacterioferritin (Bfr) proteins of the ferritin-like superfamily constitute a prime example of a remarkable combination of evolutionary conserved iron uptake and release processes that are integrated with a variety in iron translocation mechanisms. Ftns and Bfrs have a highly conserved architecture) [Ruvinsky 2014]; physiological function (ferritin and ferritin-like molecules (Bfr and bacterial Ftn) are supramolecular assemblies built from 24 subunits into a nearly spherical architecture with a hollow core where up to 4000 iron ions can be stored as a ferric mineral that is protected from indiscriminant cellular reducing agents. The enzymes possess an integrated ferroxidase activity, EC 1.16.3.1. Network-weaving algorithm that passes threads of an allosteric network through highly correlated residues using hierarchical clustering, the residue-residue correlations are calculated, modeling, overview. The ferritin structures evolved in a way to limit the influence of functionally unrelated events in the cytoplasm on the allosteric network to maintain stability of the translocation mechanisms. Diversity in mechanisms of iron traffic, overview. It is thought that iron translocation across the ferritin shell requires cooperative motions of residues aligning the path. In the process of iron capture and storage, iron traverses from the ferritin exterior surface to the interior cavity via a ferroxidase center, where soluble Fe2+ is oxidized to Fe3+. A ferroxidase center is located in the middle of each subunit in the heavy (H)-type and M-type subunits of eukaryotic Ftns. Release of iron from the ferritin cavity requires reduction of ferric iron in the interior ferritin cavity and egress of ferrous ions via pores in the protein shell. The networks in BfrB and FtnA connect the ferroxidase center with the 4fold pores and B-pores, leaving the 3fold pores unengaged) [Ruvinsky 2014]
Variants in Lithobates catesbeianus: E130A (site-directed mutagenesis, inactive mutant) [Bernacchioni 2016]; E136A (site-directed mutagenesis, the mutant enzyme activity is reduced compared to wild-type due to a reduced ability of the variant nanocages to populate the ferroxidase sites Fe1 and Fe2, reduced catalytic activity compared to wild-type) [Bernacchioni 2016]; E57A (site-directed mutagenesis, the mutant enzyme activity is reduced compared to wild-type due to a reduced ability of the variant nanocages to populate the ferroxidase sites Fe1 and Fe2, reduced catalytic activity compared to wild-type) [Bernacchioni 2016]; E57A/E136A (site-directed mutagenesis, the mutant enzyme activity is reduced compared to wild-type due to a reduced ability of the variant nanocages to populate the ferroxidase sites Fe1 and Fe2, reduced catalytic activity compared to wild-type) [Bernacchioni 2016]; E57A/E136A/D140A (site-directed mutagenesis, inactive mutant, structure comparison to the wild-type enzyme. In the triple variant, only one Mg2+ ion is bound at the Fe1 site, and the ability of the variant cage to process Fe2+ ions is altered. The mutant shows reduced biomineralization efficiency) [Bernacchioni 2016]
Subunits in Lithobates catesbeianus: multimer (Ftns and Bfrs proteins consist of 24 subunits that form a spherical shell, structure analysis and modeling) [Ruvinsky 2014]
Molecular weight in Lithobates catesbeianus: 480000 Da (about, gel filtration, wild-type enzyme and mutant E57A/E136A/D140A) [Bernacchioni 2016]
pH optimum in Lithobates catesbeianus: 5-9 (assay at) [Bernacchioni 2016]
Crystal structure in Lithobates catesbeianus: crystal structures of iron-loaded frog M ferritin determined by flash freezing crystals soaked for different times in iron(II) solutions under aerobic conditions. These structures provide the first X-ray picture of iron(III) products at the ferroxidase site in higher eukaryotes ferritins [Bertini 2012]; purified recombinant iron-free E57A/E136A/D140A ferritin mutant variant, hanging drop vapor diffusion technique, mixing of 0.002 ml of 7 mg/ml protein in 20 mm Tris, pH 7.5, with 0.002 ml of reservoir solution composed of 1.6-2.0m MgCl2 and 0.1m bicine, pH 8.0, and equilibration against 0.6 ml reservoir solution, 8°C, 36 days to 10 days, for Fe2+-bound enzyme mutant, 0.1m bis-tris propane buffer at pH 6.5 is used for precipitation, X-ray diffraction structure determination and analysis at 1.50 A resolution, modeling [Bernacchioni 2016]
Names used in Lithobates catesbeianus: ferritin [Bertini 2012]; H' ferritin [Bernacchioni 2016]; Ftn [Ruvinsky 2014]; L-ferritin [Ruvinsky 2014]; M ferritin [Ruvinsky 2014]

Protein in Mus musculus: studied in [Maltais 2003, De Domenico 2007]; hypoxic mice [Martin 2005]; Cp (Q61147) (wild-type and ceruloplasmin knockout mice) [Gray 2009]; wild-type and ceruloplasmin knockout mice based on strain C57BL/6 J [Chen 2009]
Natural substrates and products in Mus musculus: developmental role of enzyme in nervous system organization [Maltais 2003]
Substrates and products in Mus musculus: apotransferrin + Fe2+ -> holotransferrin + ? [Gray 2009]; Fe2+ + H+ + O2 -> Fe3+ + H2O [Gray 2009]
Activators (+) in Mus musculus: CuCl2 (increase in enzyme mRNA due to transcriptional activation of enzyme geneยs promoter) [Martin 2005]; Iron (an iron deficient diet fed over 12 months increases expression of enterocyte hephaestin) [Chen 2009]; Iron (an iron overload diet fed over 6 months increases expression of ferritin in liver and enterocytes) [Chen 2009]
Inhibitors (-) in Mus musculus: Bathocuproine disulfonate (incubation of C6 glioma cells with the copper chelator bathocuproine disulfonate prevents expression of ceruloplasmin on the cell surface and leads to a decrease in cellular ceruloplasmin. Incubation of cells with bathocuproine disulfonate also reduces the ability of cells to lower their ferritin levels) [De Domenico 2007]; Sodium azide (1-2.5 mM sodium azide reduces ferroxidase activity markedly) [Gray 2009]
Specific activity in Mus musculus: 0.25 µmol/min/mg (in an Erel assay measuring loss of Fe2+) [Gray 2009]; 0.3 µmol/min/mg (in a transferrin assay measuring transformation of apotransferrin to holotransferrin) [Gray 2009]
Source tissue in Mus musculus: P-19 cell (mouse embryonal carcinoma cell line, addition of enzyme to culture medium induces aggregation within 24 h, with half-maximal effect at 0.05 mM. No association with apoptosis, necrosis or changes in secretory function. aggregation is less pronounce in aging neurons, K+ channels seem not to be involved) [Maltais 2003]; liver (both hypoxia and CuCl2 increase ceruloplasmin mRNA levels in hepatoma cells due to transcriptional induction of enzyme gene promoter) [Martin 2005]; blood plasma [Gray 2009]; enterocyte (intestinal enterocyte) [Chen 2009]
Variants in Mus musculus: transfection of C6 glioma cells with RNAi oligonucleotide pools specific for cell suface GPI-ceruloplasmin leads to decreased levels of GPI-ceruloplasmin but does not affect accumulation of ferritin, when cells are incubated with iron. In the absence of ceruloplasmin, the transporter protein ferroportin is rapidly internalized and degraded. Depeltion of extra-cellular Fe(II) can maintain cell surface ferroportin in the absence of ceruloplasmin [De Domenico 2007]
Cloning in Mus musculus: expressed in C6 glioma cells [De Domenico 2007]
Purification in Mus musculus: blood plasma ceruloplasmin was purified by DEAE-Sepharose chromatography [Gray 2009]
Application in Mus musculus: medicine (both hypoxia and CuCl2 increase ceruloplasmin mRNA levels in hepatoma cells due to transcriptional induction of enzyme gene promoter) [Martin 2005]; medicine (the requirement for a ferroxidase to maintain iron transport activity may explain brain iron overload in patients with aceruloplasminemia) [De Domenico 2007]
Names used in Mus musculus: ferroxidase [Gray 2009]; mouse ceruloplasmin (ceruloplasmin with ferroxidase activity detected by native PAGE) [Gray 2009]; ferritin [Chen 2009]; hephaestin [Chen 2009]

Protein in Helicobacter pylori: studied in [Huang 2010]; napA (G1UIZ2) [Yokoyama 2012]; HP-NAP from strain YS39 differs from HP-NAP from strain 26695 at four residues, E46G, V59A, I73L, and Y101H [Yokoyama 2014]
Natural substrates and products in Helicobacter pylori: the non-heme iron-containing ferritin has dual ferroxidase and DNA-binding activities, overview [Huang 2010]; the neutrophil-activating protein has a di-nuclear ferroxidase center and shows ferroxidase activity [Yokoyama 2014]
Metals and ions in Helicobacter pylori: Cd2+ (crystal structures of Zn2+- and Cd2+-bound forms of HP-NAP, and Cd2+-bound and apo forms of HP-NAP are determined: The coordination patterns of Zn2+ and Cd2+ are different but both metal ions can bind to the ferroxidase center (FOC)) [Yokoyama 2012]; Zn2+ (crystal structures of Zn2+- and Cd2+-bound forms of HP-NAP, and Cd2+-bound and apo forms of HP-NAP are determined: The coordination patterns of Zn2+ and Cd2+ are different but both metal ions can bind to the ferroxidase center (FOC)) [Yokoyama 2012]; Cd2+ (the first cadmium ion, Cd1 is coordinated in a trigonal-bipyramidal manner, in which the triangle is formed by the side chains of His25, Asp52, and a water molecule bridging two cadmium ions, and the corner of the pyramid is formed by the side chain of Glu56 and another water molecule. The second cadmium ion, Cd2 is coordinated in a distorted octahedral manner to the side chain of His37 and three water molecules, with two sites remaining unoccupied. Zinc ions are more likely to coordinate in a tetrahedral arrangement. Cadmium ions are also more likely to coordinate in both tetrahedral and octahedral arrangements, but also exhibit a versatile coordination geometry. Cadmium ions are found to be coordinated in a trigonal-bipyramidal manner) [Yokoyama 2014]; Fe2+ (HP-NAP is a dodecameric protein consisting of 17-kDa monomers, and has a spherical shell 9-10 nm in diameter with a hollow central core in which iron ions bind, HP-NAP can bind up to 500 atoms of iron per dodecamer in vitro, structure overview. Two ferroxidase centers are located in the interface of the dimer in Fe-loaded HP-NAP YS39. His25 and His37 of one subunit and Asp52 and Glu56 of the other subunit are chelated to iron ions) [Yokoyama 2014]; structures and metal-binding properties of HP-NAP, crystal structure analysis of apoenzyme and enzymes bound to metals Fe2+, Zn2+, and Cd2+, detailed overview.The metal ions bind at the di-nuclear ferroxidase center (FOC) by different coordinating patterns. In comparison with the apo structure, metal loading causes a series of conformational changes in conserved residues among HP-NAP and Dps proteins (Trp26, Asp52, and Glu56) at the di-nuclear ferroxidase center. Trp26, in addition to His25, His37, Asp52, and Glu56, is well conserved among HP-NAPs and Dps proteins, and may play an important role in the conformational changes that occur upon binding of iron ions [Yokoyama 2014]; Zn2+ (the first zinc ion, Zn1 is coordinated in a tetrahedral manner to the side chains of His25, Asp52, Glu56, and a water molecule that bridges two zinc ions. The second zinc ion, Zn2 is coordinated in a distorted tetrahedral manner to the side chains of His37, Glu56, and two water molecules) [Yokoyama 2014]
Function in Helicobacter pylori: the organism contains a non-heme iron-containing ferritin with dual ferroxidase and DNA-binding activities, that is upregulate under acid stress, overview. By its binding to DNA under acid stress, HP-ferritin is able to protect DNA from oxidative damage caused by free radicals in the presence of metal ions such as iron and copper, overview [Huang 2010]; physiological function (the non-heme iron-binding ferritin with dual ferroxidase and DNA-binding functionality reported herein, may play a significant urease-independent role in the acid adaptation of Helicobacter pylori under physiological conditions in vivo) [Huang 2010]; evolution (enzyme HP-NAP belongs to the DNA-protecting proteins under starved conditions (Dps) family, which has significant structural similarities to the dodecameric ferritin family. The overall structure of HP-NAP YS39 is similar to those of other HP-NAPs and Dps proteins) [Yokoyama 2014]; residues His25, His37, Asp52, and Glu56 are perfectly conserved among HP-NAPs, dodecameric ferritin, and Dps proteins, and play important roles in metal-ion binding [Yokoyama 2014]; physiological function (neutrophil-activating protein (HP-NAP) is one of a number of virulence factors in Helicobacter pylori. The enzyme promote the adhesion of neutrophils to endothelial cells, and activates NADPH oxidase to produce reactive oxygen species via a cascade of intracellular activation events. HP-NAP binds to the outer membrane surface, which mediates binding to mucin or glycosphingolipids. This protein can also stimulate the production of tissue factor and plasminogen activator inhibitor-2 by human monocytes. HP-NAP can cross the endothelium to promote neutrophil adhesion in vivo and can activate the underlying mast cells. HP-NAP stimulates Th1 immune responses by inducing the production of cytokines, such as interleukin-12 (IL-12) and IL-23. HP-NAP is a major antigen in the immune response to Helicobacter pylori infections. HP-NAP protects Helicobacter pylori from iron-mediated oxidative DNA damage by sequestering free iron, similar to Dps proteins, which protect DNA from oxidative damage) [Yokoyama 2014]
Expression in Helicobacter pylori: up-regulated (the enzyme expression is upregulated under acid stress at pH 5.0 compared to pH 7.0) [Huang 2010]
Source tissue in Helicobacter pylori: HD103, a clinical isolate obtained from gastrointestinal biopsy specimens of a patient with duodenal ulcer [Huang 2010]
Subunits in Helicobacter pylori: dodecamer (HP-NAP forms a spherical dodecamer with 23 symmetry including two kinds of pores. HP-NAP is a dodecameric protein consisting of 17-kDa monomers, and has a spherical shell 9-10 nm in diameter with a hollow central core in which iron ions bind. The monomer of HP-NAP is composed of a four-helix bundle (helices 1, 2, 3, and 4) with a fifth helix (helix 2-3) of seven residues (Leu69-Leu75) oriented almost perpendicular to the bundle. The monomers of Fe-loaded HP-NAPs from strains YS39 and 26695 are almost identical) [Yokoyama 2014]
Crystal structure in Helicobacter pylori: crystal structures of Zn2+- and Cd2+-bound forms of HP-NAP, and Cd2+-bound and apo forms of HP-NAP are determined: The coordination patterns of Zn2+ and Cd2+ are different but both metal ions can bind to the ferroxidase center (FOC), indicating that HP-NAP can store zinc and cadmium ions in addition to iron ions. Another zinc ion is found inside of the negatively-charged 3fold-related pore, as an iron ion in the iron-containing form, and therefore the pore is suitable for metal ions to pass through [Yokoyama 2012]; crystal structure determination of the enzyme apo form and metal-ion bound forms, such as iron, zinc, and cadmium, of HP-NAP, structure analysis [Yokoyama 2014]
Cloning in Helicobacter pylori: expression of His-tagged enzyme in Escherichia coli strain BL21(DE3) [Huang 2010]
Purification in Helicobacter pylori: recombinant His-tagged enzyme from Escherichia coli strain BL21(DE3) by nickel affinity chromatography [Huang 2010]
Names used in Helicobacter pylori: HP-NAP [Yokoyama 2012, Yokoyama 2014]; neutrophil-activating protein [Yokoyama 2012]; Helicobacter pylori neutrophil-activating protein [Yokoyama 2014]; cf. EC 1.16.3.2 [Yokoyama 2014]

References:
[Topham 1975] Topham, R.W.; Sung, C.S.; Morgan, F.G.; Prince, W.D.; Jones, S.H. Functional significance of the copper and lipid components of human ferroxidase-II (1975), Arch. Biochem. Biophys., 167, 129-137.
[Frieden 1976] Frieden, E.; Hsieh, H.S. Ceruloplasmin: the copper transport protein with essential oxidase activity (1976), Adv. Enzymol. Relat. Areas Mol. Biol., 44, 187-236.
[Calabrese 1981] Calabrese, L.; Malatesta, F.; Barra, D. Purification and properties of bovine caeruloplasmin (1981), Biochem. J., 199, 667-673.
[Dooley 1981] Dooley, D.M.; Cote, C.E.; Coolbaugh, T.S.; Jenkins, P.L. Characterization of bovine ceruloplasmin (1981), FEBS Lett., 131, 363-365.
[Disilvestro 1985] Disilvestro, R.A.; Harris, E.D. Purification and partial characterization of ceruloplasmin from chicken serum (1985), Arch. Biochem. Biophys., 241, 438-446.
[Topham 1986] Topham, R.W.; Jackson, M.R.; Joslin, S.A.; Walker, M.C. Studies of the ferroxidase activity of native and chemically modified xanthine oxidoreductase (1986), Biochem. J., 235, 39-44.
[Hilewicz-Grabska 1988] Hilewicz-Grabska, M.; Zgirski, A.; Krajewski, T.; Plonka, A. Purification and partial characterization of goose ceruloplasmin (1988), Arch. Biochem. Biophys., 260, 18-27.
[Sato 1990] Sato, M.; Schilsky, M.L.; Stockert, R.J.; Morell, A.G.; Sternlieb, I. Detection of multiple forms of human ceruloplasmin. A novel Mr 200,000 form (1990), J. Biol. Chem., 265, 2533-2537.
[De Silva 1997] De Silva, D.; Davis-Kaplan, S.; Fergestad, J.; Kaplan, J. Purification and characterization of Fet3 protein, a yeast homolog of ceruloplasmin (1997), J. Biol. Chem., 272, 14208-14213.
[Hassett 1998] Hassett, R.F.; Yuan, D.S.; Kosman, D.J. Spectral and kinetic properties of the Fet3 protein from Saccharomyces cerevisiae, a multinuclear copper ferroxidase enzyme (1998), J. Biol. Chem., 273, 23274-23282.
[Hellman 2002] Hellman, N.E.; Kono, S.; Mancini, G.M.; Hoogeboom, A.J.; de Jong, G.J.; Gitlin, J.D. Mechanisms of copper incorporation into human ceruloplasmin (2002), J. Biol. Chem., 277, 46632-46638.
[Wang 2003] Wang, T.P.; Quintanar, L.; Severance, S.; Solomon, E.I.; Kosman, D.J. Targeted suppression of the ferroxidase and iron trafficking activities of the multicopper oxidase Fet3p from Saccharomyces cerevisiae (2003), J. Biol. Inorg. Chem., 8, 611-620.
[Maltais 2003] Maltais, D.; Desroches, D.; Aouffen, M.; Mateescu, M.A.; Wang, R.; Paquin, J. The blue copper ceruloplasmin induces aggregation of newly differentiated neurons: a potential modulator of nervous system organization (2003), Neuroscience, 121, 73-82.
[Stoj 2006] Stoj, C.S.; Augustine, A.J.; Zeigler, L.; Solomon, E.I.; Kosman, D.J. Structural basis of the ferrous iron specificity of the yeast ferroxidase, Fet3p (2006), Biochemistry, 45, 12741-12749.
[Lovstad 2006] Lovstad, R.A. A kinetic study on the phenothiazine dependent oxidation of NADH by bovine ceruloplasmin (2006), Biometals, 19, 1-5.
[Martin 2005] Martin, F.; Linden, T.; Katschinski, D.M.; Oehme, F.; Flamme, I.; Mukhopadhyay, C.K.; Eckhardt, K.; Troeger, J.; Barth, S.; Camenisch, G.; Wenger, R.H. Copper-dependent activation of hypoxia-inducible factor (HIF)-1: implications for ceruloplasmin regulation (2005), Blood, 105, 4613-4619.
[De Domenico 2007] De Domenico, I.; Ward, D.M.; di Patti, M.C.; Jeong, S.Y.; David, S.; Musci, G.; Kaplan, J. Ferroxidase activity is required for the stability of cell surface ferroportin in cells expressing GPI-ceruloplasmin (2007), EMBO J., 26, 2823-2831.
[Schwartz 2008] Schwartz, J.K.; Liu, X.S.; Tosha, T.; Theil, E.C.; Solomon, E.I. Spectroscopic definition of the ferroxidase site in M ferritin: comparison of binuclear substrate vs cofactor active sites (2008), J. Am. Chem. Soc., 130, 9441-9450.
[Li 2008] Li, Y.W.; Li, L.; Zhao, J.Y. An inhibition of ceruloplasmin expression induced by cerebral ischemia in the cortex and hippocampus of rats (2008), Neurosci. Bull., 24, 13-20.
[Gray 2009] Gray, L.W.; Kidane, T.Z.; Nguyen, A.; Akagi, S.; Petrasek, K.; Chu, Y.L.; Cabrera, A.; Kantardjieff, K.; Mason, A.Z.; Linder, M.C. Copper proteins and ferroxidases in human plasma and that of wild-type and ceruloplasmin knockout mice (2009), Biochem. J., 419, 237-245.
[Chen 2009] Chen, H.; Attieh, Z.K.; Gao, H.; Huang, G.; Su, T.; Ke, W.; Vulpe, C.D. Age-related changes in iron homeostasis in mouse ferroxidase mutants (2009), Biometals, 22, 827-834.
[Huang 2010] Huang, C.; Lee, I.; Yeh, I.; Liao, J.; Ni, C.; Wu, S.; Chiou, S. Upregulation of a non-heme iron-containing ferritin with dual ferroxidase and DNA-binding activities in Helicobacter pylori under acid stress (2010), J. Biochem., 147, 535-543.
[Ziegler 2010] Ziegler, L.; Terzulli, A.; Sedlak, E.; Kosman, D.J. Core glycan in the yeast multicopper ferroxidase, Fet3p: a case study of N-linked glycosylation, protein maturation, and stability (2010), Protein Sci., 19, 1739-1750.
[Yokoyama 2012] Yokoyama, H.; Tsuruta, O.; Akao, N.; Fujii, S. Crystal structure of Helicobacter pylori neutrophil-activating protein with a di-nuclear ferroxidase center in a zinc or cadmium-bound form (2012), Biochem. Biophys. Res. Commun., 422, 745-750.
[Bertini 2012] Bertini, I.; Lalli, D.; Mangani, S.; Pozzi, C.; Rosa, C.; Theil, E.C.; Turano, P. Structural insights into the ferroxidase site of ferritins from higher eukaryotes (2012), J. Am. Chem. Soc., 134, 6169-6176.
[Ranganathan 2012] Ranganathan, P.N.; Lu, Y.; Fuqua, B.K.; Collins, J.F. Discovery of a cytosolic/soluble ferroxidase in rodent enterocytes (2012), Proc. Natl. Acad. Sci. USA, 109, 3564-3569.
[Kostevich 2016] Kostevich, V.A.; Sokolov, A.V.; Kozlov, S.O.; Vlasenko, A.Y.; Kolmakov, N.N.; Zakharova, E.T.; Vasilyev, V.B. Functional link between ferroxidase activity of ceruloplasmin and protective effect of apo-lactoferrin studying rats kept on a silver chloride diet (2016), Biometals, 29, 691-704 .
[Yokoyama 2014] Yokoyama, H.; Fujii, S. Structures and metal-binding properties of Helicobacter pylori neutrophil-activating protein with a di-nuclear ferroxidase center (2014), Biomolecules, 4, 600-615 .
[Bernacchioni 2016] Bernacchioni, C.; Pozzi, C.; Di Pisa, F.; Mangani, S.; Turano, P. Ferroxidase activity in eukaryotic ferritin is controlled by accessory-iron-binding sites in the catalytic cavity (2016), Chemistry, 22, 16213-16219 .
[Ruvinsky 2014] Ruvinsky, A.; Vakser, I.; Rivera, M. Local packing modulates diversity of iron pathways and cooperative behavior in eukaryotic and prokaryotic ferritins (2014), J. Chem. Phys., 140, 115104 .
[Stoj 2003] Stoj, C.; Kosman, D.J. Cuprous oxidase activity of yeast Fet3p and human ceruloplasmin implication for function (2003), FEBS Lett., 554, 422-426 .